MupK-Product (cpd36548) in ModelSEED biochemistry

formula C31H54N3O13PR2S, charge 0; SMILES *[NH2+][C@@H](COP(=O)([O-])OCC(C)(C)[C@@H](O)C(=O)NCCC(=O)NCCSC(=O)/C=C(\C)C[C@H](O)[C@H](O)[C@H](O)[C@H](C)C/C=C/[C@@H](C)[C@H](C)O)C(*)=O

Synonyms: a (2E,5S,6S,7R,8R,10E,12R,13S)-5,6,7,13-tetrahydroxy-3,8,12-trimethyltetradeca-2,10-dienoyl-[acp]

MetaCyc MupK-Product

Formed in:
- H+ + MupJ-Product <=> CO2 + MupK-Product (rxn41958)
Consumed in:
- O2 + MupK-Product <=> H2O + Deoxy-MupW-Product (rxn44066)
- NADPH + O2 + H+ + MupK-Product <=> H2O + NADP + MmpE-Product (rxn48330)